Causal activity model. Organism: Mus musculus.

1. receptor ligand activity, enabled by Nrg2 [PMID 12466964, PMID 16446434, PMID 9168115]
   occurs in: extracellular region [PMID 12466964, PMID 16446434, PMID 9168115]
   part of: ERBB4 signaling pathway [PMID 12466964, PMID 16446434, PMID 9168115]
   directly positively regulates (+) step 2 (Erbb4 neuregulin receptor activity) [PMID 12466964, PMID 26027736, PMID 9168115]
2. neuregulin receptor activity, enabled by Erbb4 [PMID 12466964, PMID 26027736]
   occurs in: plasma membrane [PMID 12466964, PMID 26027736]
   part of: ERBB4 signaling pathway [PMID 12466964, PMID 16446434, PMID 26027736]

Gene products: Erbb4, Nrg2

Model: ERBB4 signaling pathway 4 (Mouse)
Sourced from: R-HSA-1236394